Metabolic pathways (SABIO-RK pathway) (part 13 of 16)

2137. NADP+ + NH3 + IMP <-> H+ + NADPH + GMP
   GMP reductase (EC 1.7.1.7): Leishmania donovani GMPR (E9BDA8)
   activators (+): GTP; Xanthosine
   inhibitors (-): 6-Aza-UMP; 8-Aza-IMP; 8-Aza-XMP; Allopurinol 1-ribonucleoside monophosphate; Ara-GMP; Methylthio-IMP; Oxipurinol 1-ribonucleoside monophosphate; Thio-GMP; Thio-XMP; Thioinosine 5-phosphate; Thiopurinol 1-ribonucleoside monophosphate; UMP; XMP; dGMP
2138. Diphosphate + IMP <-> 5-Phospho-alpha-D-ribose 1-diphosphate + Hypoxanthine
   hypoxanthine phosphoribosyltransferase (EC 2.4.2.8): Homo sapiens HPRT1 (P00492); Leishmania tarentolae hgprt (Q9NJI5); Rattus norvegicus Hprt1 (P27605); Saccharomyces cerevisiae; Thermoanaerobacter tengcongensis Hpt (Q8R7L0); Trypanosoma cruzi HGPRTase (Q27796)
   xanthine phosphoribosyltransferase (EC 2.4.2.22): Escherichia coli gpt (P0A9M5)
   inhibitors (-): Adenosine; Deoxyinosine; Guanosine; Inosine; Thymidine
   cofactors: Mg2+
2139. NAD+ + H2O + IMP <-> NADH + H+ + XMP
   IMP dehydrogenase (EC 1.1.1.205): Borrelia burgdorferi guaB (P49058); Candida albicans IMH3 (Q59Q46); Cryptosporidium parvum 56k.02 (Q8T6T2); Escherichia coli guaB (P0ADG7); Homo sapiens IMPDH2 (P12268), IMPDH1 (P20839); Leishmania donovani P21620; Pneumocystis carinii GUA1 (Q12658); Saccharomyces cerevisiae IMD2 (P38697), IMD3 (P50095); Streptococcus pyogenes; Toxoplasma gondii Q4VRV8; Tritrichomonas foetus IMPDH (P50097); Vigna unguiculata impdh (Q84XA3)
   activators (+): K+
   inhibitors (-): 4-Carboxamido-2-beta-D-ribofuranosylselenazolyl (5'+5')adenosine methylenediphosphonic acid; ADP; AMP; Cs+; GMP; K+; Li+; Mizoribine monophosphate; Mycophenolic acid; NH4+; Na+; Thiazole-4-carboxamide adenine dinucleotide; Tiazofurin; beta-Methylene thiazole-4-carboxamide adenine dinucleotide
2140. H2O + Adenylylsulfate <-> AMP + Sulfate
   adenylylsulfatase (EC 3.6.2.1): Bos taurus
2141. ATP + Adenylylsulfate <-> ADP + 3'-Phosphoadenylyl sulfate
   adenylyl-sulfate kinase (EC 2.7.1.25): Arabidopsis thaliana APK2 (O49196), APK1 (Q43295), APK4 (Q84JF0), APK3 (Q9SRW7); Homo sapiens PAPSS1 (O43252)
2142. ATP + Adenylylsulfate <-> P1,P4-Bis(5'-adenosyl) tetraphosphate + Sulfate
2143. O2 + Benzene-1,2,4-triol <-> 2-Maleylacetate
   hydroxyquinol 1,2-dioxygenase (EC 1.13.11.37): Nocardioides simplex chqB (Q5PXQ6)
   inhibitors (-): 3,4-Dihydroxybenzaldehyde; 4-Nitrocatechol; Chlorohydroquinone
   cofactors: Fe3+
2144. O2 + Benzene-1,2,4-triol <-> 3-Hydroxy-cis,cis-muconate
2145. NAD+ + D-Arabitol <-> NADH + H+ + D-Xylulose
2146. NAD+ + D-Arabitol <-> NADH + H+ + D-Ribulose
   L-iditol 2-dehydrogenase (EC 1.1.1.14): Ovis aries SORD (P07846)
2147. Neopinone <-> Thebaine
2148. Diacylglycerol + CMP-N-trimethyl-2-aminoethylphosphonate <-> CMP + Diacylglyceryl-N-trimethyl-2-aminoethylphosphonate
2149. ATP + Coenzyme A + Itaconate <-> ADP + Phosphate + Itaconyl-CoA
2150. Oxalosuccinate <-> CO2 + 2-Oxoglutarate
   isocitrate dehydrogenase (NADP+) (EC 1.1.1.42): Escherichia coli icd (P08200)
2151. NAD+ + 3-Oxoadipate <-> NADH + H+ + 2-Maleylacetate
2152. NADP+ + 3-Oxoadipate <-> H+ + NADPH + 2-Maleylacetate
2153. H+ + NADPH + O2 + 4'-Hydroxyacetophenone <-> H2O + NADP+ + 4-Hydroxyphenylacetate
   4-hydroxyacetophenone monooxygenase (EC 1.14.13.84): Pseudomonas fluorescens hapE (Q93TJ5)
   inhibitors (-): 3-Aminopyridine adenine dinucleotide phosphate
   cofactors: FAD
2154. NAD+ + H2O + 4-Hydroxybenzaldehyde <-> NADH + H+ + 4-Hydroxybenzoate
   4-hydroxybenzaldehyde dehydrogenase (NADP+) (EC 1.2.1.96): Pseudomonas putida pchA (Q59702)
2155. H2O + O2 + D-Aspartate <-> NH3 + H2O2 + Oxaloacetate
   D-amino-acid oxidase (EC 1.4.3.3): Rhodosporidium toruloides DAO1 (P80324)
   D-aspartate oxidase (EC 1.4.3.1): Caenorhabditis elegans ddo-3 (O01739), ddo-1 (O45307), ddo-2 (Q19564); Homo sapiens DDO (Q99489)
   cofactors: FAD
2156. N(omega)-(L-Arginino)succinate <-> L-Arginine + Fumarate
   argininosuccinate lyase (EC 4.3.2.1): Anas platyrhynchos ASL1 (P24057), ASL2 (P24058); Bos taurus ASL (Q3SZJ0); Chlamydomonas reinhardtii ARG7 (P22675); Homo sapiens ASL (P04424); Rattus norvegicus Asl (P20673); Sus scrofa
   inhibitors (-): Citrulline
2157. N6-(1,2-Dicarboxyethyl)-AMP <-> AMP + Fumarate
   adenylosuccinate lyase (EC 4.3.2.2): Bacillus subtilis purB (P12047); Homo sapiens ADSL (P30566)
   inhibitors (-): Adenosine phosphonobutyrate diphosphate
2158. 1-(5'-Phosphoribosyl)-5-amino-4-(N-succinocarboxamide)-imidazole <-> 1-(5'-Phosphoribosyl)-5-amino-4-imidazolecarboxamide + Fumarate
   adenylosuccinate lyase (EC 4.3.2.2): Bacillus subtilis purB (P12047); Homo sapiens ADSL (P30566)
   inhibitors (-): Adenosine phosphonobutyrate diphosphate
2159. H2O + 2-Phenylacetamide <-> NH3 + Phenylacetic acid
   penicillin amidase (EC 3.5.1.11): Escherichia coli pac (P06875)
2160. trans-Cinnamate <-> trans-3-Hydroxycinnamate
2161. H+ + NADPH + O2 + trans-Cinnamate <-> H2O + NADP+ + 2-Hydroxycinnamate
   trans-cinnamate 4-monooxygenase (EC 1.14.14.91): Helianthus tuberosus
2162. ATP + Coenzyme A + trans-Cinnamate <-> Diphosphate + AMP + Cinnamoyl-CoA
   4-coumarate---CoA ligase (EC 6.2.1.12): Arabidopsis thaliana 4CL1 (Q42524), 4CL2 (Q9S725), 4CL3 (Q9S777)
2163. H+ + NADPH + O2 + trans-Cinnamate <-> H2O + NADP+ + 4-Coumarate
   trans-cinnamate 4-monooxygenase (EC 1.14.14.91): Arabidopsis thaliana CYP73A5 (P92994); Helianthus tuberosus CYP73A1 (Q04468); Sorghum bicolor CPR (C5YJG8)
   inhibitors (-): 1-Hydroxy-2-naphthaldehyde; 1-Hydroxy-2-naphthoate; 1-Methyl-2-naphthoic acid; 1-Naphthalenesulfonic acid; 1-Naphthoic acid; 1-Naphthol-4-sulfonic acid; 2-Acetylnaphthalene; 2-Hydroxy-1-naphthoic acid; 2-Naphthaldehyde; 2-Naphthalenesulfonic acid; 2-Naphthalenethiol; 2-Naphthoic acid; 2-Naphthylamine; 2-Quinolinecarboxylic acid; 3-Hydroxy-2-naphthoic acid; 5-Isoquinolinesulfonic acid; Indole-2-carboxylic acid; Indole-3-acetate; Indole-3-carboxylic acid; Methyl 2-naphthoate; beta-Naphthol
2164. H+ + NADPH + O2 + trans-Cinnamate <-> H2O + NADP+ + 2-Coumarate
2165. NADP+ + 7alpha,12alpha-Dihydroxy-5beta-cholestan-3-one <-> H+ + NADPH + 7alpha,12alpha-Dihydroxycholest-4-en-3-one
   Delta4-3-oxosteroid 5beta-reductase (EC 1.3.1.3): Rattus norvegicus
2166. ATP + Choline <-> ADP + Choline phosphate
   choline kinase (EC 2.7.1.32): Homo sapiens CHKA (P35790), CHKB (Q9Y259); Rattus norvegicus Chka (Q01134); Secale cereale
   inhibitors (-): Ethanolamine; MN58b
2167. O2 + Choline <-> H2O2 + Betaine aldehyde
   choline oxidase (EC 1.1.3.17): Arthrobacter globiformis codA (Q7X2H8)
2168. Phosphatidylserine <-> CO2 + Phosphatidylethanolamine
   phosphatidylserine decarboxylase (EC 4.1.1.65): Bos taurus PISD (Q58DH2)
2169. H2O + L-Tryptophan + O2 <-> NH3 + H2O2 + Indolepyruvate
   L-amino-acid oxidase (EC 1.4.3.2): Agkistrodon rhodostoma; Bungarus fasciatus A8QL52; Daboia russelii G8XQX1, P0DI90, P86535; Naja kaouthia P0C2D4; Naja oxiana P0DI91; Ophiophagus hannah; Rattus norvegicus Hao2 (Q07523)
   cofactors: FAD
2170. 2 H+ + L-Tryptophan + 2 NADPH + 2 O2 <-> 3 H2O + 2 NADP+ + CO2 + Indole-3-acetaldoxime
   Acting on paired donors with incorporation of molecular oxygen (EC 1.14): Sinapis alba CYP79B1 (O81345)
   tryptophan N-monooxygenase (EC 1.14.14.156): Arabidopsis thaliana
2171. H2O + L-Tryptophan <-> Pyruvate + NH3 + Indole
   tryptophanase (EC 4.1.99.1): Proteus vulgaris tnaA (P28796)
   inhibitors (-): L-Alanine; L-Methionine; L-Phenylalanine; Oxindolyl-L-alanine; beta-Phenyl-DL-serine
2172. L-Tryptophan <-> CO2 + Tryptamine
   aromatic-L-amino-acid decarboxylase (EC 4.1.1.28): Bacillus atrophaeus I0DFJ0; Capsicum annuum TDC1 (C0LIF1)
   cofactors: Pyridoxal phosphate
2173. L-Tryptophan + O2 <-> L-Formylkynurenine
   indoleamine 2,3-dioxygenase (EC 1.13.11.52): Anolis carolinensis LOC100560005 (H9GF95); Aspergillus oryzae AO090020000618 (Q2U3U2), AO090003001248 (Q2UJE7); Danio rerio ido1 (A2Q0R5); Gallus gallus; Homo sapiens IDO1 (P14902), IDO2 (Q6ZQW0); Monodelphis domestica; Mus musculus Ido1 (P28776), Ido2 (Q8R0V5); Ornithorhynchus anatinus IDO (B3Y9H6), IDO2 (B3Y9H7); Oryctolagus cuniculus G1SJI2; Oryzias latipes ido1 (A0A3B3IEZ6), LOC101169805 (H2LMG8); Pelodiscus sinensis japonicus; Saccharomyces cerevisiae BNA2 (P47125); Sulculus diversicolor ido1 (A2Q0R5); Xenopus laevis ido2.L (A2BD60)
   tryptophan 2,3-dioxygenase (EC 1.13.11.11): Canis lupus; Cupriavidus metallidurans kynA (Q1LK00); Homo sapiens TDO2 (P48775); Macaca fascicularis TDO2 (G7P6G7); Mus musculus CAT (P00432), Tdo2 (P48776); Rattus norvegicus Tdo2 (P21643); Xanthomonas campestris kynA (Q8PDA8)
   activators (+): Catalase; Indole-3-ethanol; L-Ascorbate; Methylene blue
   inhibitors (-): (3R,4R)-3,4-Dihydroxy-2,2-dimethyl-3,4-dihydro-2H-benzo[g]chromene-5,10-dione; (3R,4S)-3-Hydroxy-2,2-dimethyl-4-(4-morpholinyl)-3,4-dihydro-2H-benzo[g]chromene-5,10-dione; (3R,4S)-3-Hydroxy-4-methoxy-2,2-dimethyl-3,4-dihydro-2H-benzo[g]chromene-5,10-dione; (3R,4S)-4-(Allylamino)-3-hydroxy-2,2-dimethyl-3,4-dihydro-2H-benzo[g]chromene-5,10-dione; (3R,4S)-4-(Benzylamino)-3-hydroxy-2,2-dimethyl-3,4-dihydro-2H-benzo[g]chromene-5,10-dione; (3R,4S)-4-(Benzylsulfanyl)-3-hydroxy-2,2-dimethyl-3,4-dihydro-2H-benzo[g]chromene-5,10-dione; (3R,4S)-4-(Butylamino)-3-hydroxy-2,2-dimethyl-3,4-dihydro-2H-benzo[g]chromene-5,10-dione; (3S,4R)-3-Bromo-4-hydroxy-2,2-dimethyl-3,4-dihydro-2H-benzo[g]chromene-5,10-dione; (3S,4S)-3-Hydroxy-2,2-dimethyl-4-(4-morpholinyl)-3,4-dihydro-2H-benzo[g]chromene-5,10-dione; (3S,4S)-3-Hydroxy-4-methoxy-2,2-dimethyl-3,4-dihydro-2H-benzo[g]chromene-5,10-dione; (3S,4S)-4-(Allylamino)-3-hydroxy-2,2-dimethyl-3,4-dihydro-2H-benzo[g]chromene-5,10-dione; (3S,4S)-4-(Benzylamino)-3,6-dihydroxy-2,2-dimethyl-3,4-dihydro-2H-benzo[g]chromene-5,10-dione; (3S,4S)-4-(Benzylamino)-3,9-dihydroxy-2,2-dimethyl-3,4-dihydro-2H-benzo[g]chromene-5,10-dione; (3S,4S)-4-(Benzylamino)-3-hydroxy-2,2-dimethyl-3,4-dihydrobenzo[g]chromene-5,10-dione; (3S,4S)-4-(Benzyloxy)-3-hydroxy-2,2-dimethyl-3,4-dihydro-2H-benzo[g]chromene-5,10-dione; (3S,4S)-4-(Benzylsulfanyl)-3-hydroxy-2,2-dimethyl-3,4-dihydro-2H-benzo[g]chromene-5,10-dione; (3S,4S)-4-(Butylamino)-3-hydroxy-2,2-dimethyl-3,4-dihydro-2H-benzo[g]chromene-5,10-dione; (S)-2-Amino-5-((R)-1-(carboxymethylamino)-3-(3-methyl-1,4-dioxo-1,4-dihydronaphthalen-2-ylthio)-1-oxopropan-2-ylamino)-5-oxopentanoic acid; 1,2-Naphthoquinone; 1,4-Naphthoquinone; 1-Methyl-D-tryptophan; 1-Methyltryptophan; 2,2-Dimethyl-3,4-epoxy-2H-naphtho[2,3-b]pyran-5,10-dione; 2,3-Dichloro-1,4-naphthoquinone; 2-Hydroxy-1,4-naphthoquinone; 2-Methoxy-1,4-naphthoquinone; 5-Hydroxy-1,4-naphthoquinone; 6-Hydroxy-2,2-dimethyl-2H-benzo[g]chromene-5,10-dione; 6-Methoxy-2,2-dimethyl-2H-benzo[g]chromene-5,10-dione; 680C91; 7-Hydroxy-2,2-dimethyl-2H-benzo[g]chromene-5,10-dione; 7-Methoxy-2,2-dimethyl-2H-benzo[g]chromene-5,10-dione; 8-Hydroxy-2,2-dimethyl-2H-benzo[g]chromene-5,10-dione; 8-Methoxy-2,2-dimethyl-2H-benzo[g]chromene-5,10-dione; 9-Methoxy-2,2-dimethyl-2H-benzo[g]chromene-5,10-dione; 9-O-Demethyltrigonostemone; D-Tryptophan; Dihydrotanshinone I; Epacadostat; GNE-A; GNE-B; GNE-C; GNE-D; GNE-E; INCB024360; Indole-3-acrylic acid; Indole-3-ethanol; L-1-Methyltryptophan; LM10; Menadione; Methyl 2-methyl-5,10-dioxo-5,10-dihydro-2H-benzo[g]chromene-2-carboxylate; Mitomycin C; N-(1,3-Benzodioxol-5-yl)-2-[[5-(4-methylphenyl)-[1,3]thiazolo[2,3-c][1,2,4]triazol-3-yl]sulfanyl]acetamide; N-Methyl-L-tryptophan; Necrostatin-1; Norharmane; S-(1,4-Dihydroxy-3-methylnaphthalen-2-yl)glutathione; Shikonin; Xyloidone; alpha-Caryopterone; alpha-Lapachone
   cofactors: Fe2+; Heme; L-Ascorbate; Methylene blue
2174. L-Tryptophan + O2 <-> CO2 + NH3 + 3-Indoleglycolaldehyde
2175. L-Tryptophan + O2 <-> Formylkynurenine
   indoleamine 2,3-dioxygenase (EC 1.13.11.52): Branchiostoma floridae; Monosiga brevicollis; Nematostella vectensis; Sulculus diversicolor MIP-I (Q6F3I3)
   tryptophan 2,3-dioxygenase (EC 1.13.11.11): Monosiga brevicollis
   cofactors: Heme
2176. L-Tryptophan + O2 <-> H2O + CO2 + Indole-3-acetamide
   tryptophan 2-monooxygenase (EC 1.13.12.3): Pseudomonas savastanoi iaaM (P06617)
   inhibitors (-): Indolepyruvate
2177. Ethanolamine <-> NH3 + Acetaldehyde
2178. ATP + Ethanolamine <-> ADP + Ethanolamine phosphate
   ethanolamine kinase (EC 2.7.1.82): Homo sapiens CHKA (P35790), CHKB (Q9Y259); Rattus norvegicus
   inhibitors (-): Choline
2179. D-Serine <-> Pyruvate + NH3
   diaminopropionate ammonia-lyase (EC 4.3.1.15): Escherichia coli ygeX (P66899); Salmonella typhimurium dpaL (P40817)
   D-serine ammonia-lyase (EC 4.3.1.18): Delftia sp. dthadh (B2DFG5); Saccharomyces cerevisiae DSD1 (P53095)
   cofactors: Zn2+
2180. H2O + L-Cystine <-> Pyruvate + NH3 + Thiocysteine
   dimethylpropiothetin dethiomethylase (EC 4.4.1.3): Arabidopsis thaliana At3g57050 (P53780); Escherichia coli malY (P23256); Lactobacillus delbrueckii subsp. bulgaricus patC (Q8KVU4); Synechocystis sp. Q9ZHG9
   cystathionine gamma-lyase (EC 4.4.1.1): Streptococcus anginosus lcd (Q8L0M8)
   cofactors: Pyridoxal phosphate
2181. L-Cysteate <-> CO2 + Taurine
2182. H2O + D-Cysteine <-> Pyruvate + NH3 + Hydrogen sulfide
2183. 2 H2O + 3-Cyano-L-alanine <-> L-Aspartate + NH3
   cyanoalanine nitrilase (EC 3.5.5.4): Lupinus angustifolius NIT4B (Q3LRV4), NIT4A (Q5QGZ8)
2184. (R)-4'-Phosphopantothenoyl-L-cysteine <-> CO2 + 4'-Phosphopantetheine
   phosphopantothenoylcysteine decarboxylase (EC 4.1.1.36): Bos taurus PPCDC (Q58DB8); Equus caballus; Escherichia coli coaBC (P0ABQ0); Homo sapiens PPCDC (Q96CD2); Oryctolagus cuniculus; Rattus norvegicus; Sus scrofa
   activators (+): Mg2+
   inhibitors (-): Pyridoxal phosphate
   cofactors: Riboflavin-5-phosphate
2185. 3-Sulfino-L-alanine <-> CO2 + Hypotaurine
   sulfinoalanine decarboxylase (EC 4.1.1.29): Homo sapiens GADL1 (Q6ZQY3)
   cofactors: Pyridoxal phosphate
2186. 3-Sulfino-L-alanine <-> L-Alanine + SO2
   cystathionine gamma-lyase (EC 4.4.1.1): Treponema denticola
2187. 2-Dehydro-3-deoxy-D-xylonate <-> Pyruvate + Glycolaldehyde
   4-hydroxy-2-oxovalerate aldolase (EC 4.1.3.39): Burkholderia xenovorans LB400 bphI (P51015)
   Aldehyde-lyases (EC 4.1.2): Escherichia coli hpcH (Q47098)
   cofactors: Co2+; Mn2+
2188. Prostaglandin J2 <-> delta-12-13,14-Dihydro-prostaglandin J2
2189. H2O + O2 + N,N-Dimethylglycine <-> H2O2 + Formaldehyde + Sarcosine
   dimethylglycine oxidase (EC 1.5.3.10): Arthrobacter globiformis dmg (Q9AGP8)
2190. ATP + CDP <-> ADP + CTP
   nucleoside-diphosphate kinase (EC 2.7.4.6): Acanthamoeba polyphaga mimivirus NDK (Q5UQL3); Homo sapiens; Rattus norvegicus Nme2 (P19804), Nme1 (Q05982); Saccharomyces cerevisiae YNK1 (P36010)
   cofactors: Mg2+
2191. H2O + CDP <-> Phosphate + CMP
   acid phosphatase (EC 3.1.3.2): Homo sapiens ACP5 (P13686)
   Phosphoric monoester hydrolases (EC 3.1.3): Escherichia coli cca (P06961)
   activators (+): Ni2+
2192. H2O + Thiamine triphosphate <-> Phosphate + Thiamine diphosphate
   thiamine-triphosphatase (EC 3.6.1.28): Mus musculus Thtpa (Q8JZL3)
   cofactors: Mg2+
2193. H2O + 1,4-Dihydroxy-2-naphthoyl-CoA <-> Coenzyme A + 1,4-Dihydroxy-2-naphthoate
2194. H+ + NADPH + O2 + Formononetin <-> H2O + NADP+ + 2'-Hydroxyformononetin
   isoflavone 2'-hydroxylase (EC 1.14.14.90): Medicago truncatula CYP81E7 (Q6WNR0)
2195. NAD+ + 4-Phospho-D-erythronate <-> NADH + H+ + 2-Oxo-3-hydroxy-4-phosphobutanoate
2196. ATP + D-Glycero-D-manno-heptose 7-phosphate <-> ADP + D-Glycero-D-manno-heptose 1,7-bisphosphate
   D-glycero-beta-D-manno-heptose-7-phosphate kinase (EC 2.7.1.167): Burkholderia pseudomallei wcbL (H7C745)
   inhibitors (-): 3-Cyanochromone; 6-Bromo-3-cyanochromone
2197. ATP + 2-Amino-4-hydroxy-6-hydroxymethyl-7,8-dihydropteridine <-> AMP + 2-Amino-4-hydroxy-6-hydroxymethyl-7,8-dihydropteridine diphosphate
   2-amino-4-hydroxy-6-hydroxymethyldihydropteridine diphosphokinase (EC 2.7.6.3): Escherichia coli folK (P26281); Pisum sativum MitHPPK/DHPS (O04862); Pneumocystis carinii fol1 (P29251)
2198. NAD+ + H2O + Glycolaldehyde <-> NADH + H+ + Glycolate
   aldehyde dehydrogenase (NAD+) (EC 1.2.1.3): Bos taurus; Equus caballus ALDH2 (P12762); Homo sapiens ALDH2 (P05091), ADH1A (P07327), ALDH9A1 (P49189); Rattus norvegicus Aldh1a1 (P51647)
   With NAD(+) or NADP(+) as acceptor (EC 1.2.1): Rattus norvegicus Q7M053
   glycolaldehyde dehydrogenase (EC 1.2.1.21): Escherichia coli aldA (P25553)
   aminobutyraldehyde dehydrogenase (EC 1.2.1.19): Escherichia coli patD (P77674)
   fluoroacetaldehyde dehydrogenase (EC 1.2.1.69): Streptomyces cattleya SCAT_0945 (F8JX40)
   aldehyde dehydrogenase [NAD(P)+] (EC 1.2.1.5): Saccharomyces cerevisiae
   aldehyde dehydrogenase (NADP+) (EC 1.2.1.4): Saccharomyces cerevisiae
   inhibitors (-): 2-Chloro-1-phenyl-ethanone; Acetophenone; Ca2+; Citral; Cu2+; Mn2+; Zn2+; cis-Citral; p-Hydroxymercuribenzoate
2199. 2,3,5-Trichloro-cis,cis-muconate <-> HCl + 2,5-Dichloro-carboxymethylenebut-2-en-4-olide
2200. H2O + O2 + 3-Methoxytyramine <-> NH3 + H2O2 + 3-Methoxy-4-hydroxyphenylacetaldehyde
2201. dTDP-D-desosamine + L-Oleandrosyl-oleandolide <-> dTDP + Oleandomycin
2202. H2O + Phosphatidylcholine <-> Choline + 1,2-Diacyl-sn-glycerol 3-phosphate
   phospholipase D (EC 3.1.4.4): Bos taurus
2203. H2O + Phosphatidylcholine <-> Linoleate + 1-Acyl-sn-glycero-3-phosphocholine
2204. H2O + O2 + N-Methylhistamine <-> NH3 + H2O2 + Methylimidazole acetaldehyde
2205. H2O + 5'-Deoxy-5'-(methylthio)adenosine <-> Adenine + 5-Methylthio-D-ribose
   methylthioadenosine nucleosidase (EC 3.2.2.16): Homo sapiens; Lupinus luteus MTAN (B6DX57)
   adenosylhomocysteine nucleosidase (EC 3.2.2.9): Escherichia coli mtnN (P0AF12)
   activators (+): Phosphate
   inhibitors (-): (S)-9-(2,3-Dihydroxypropyl)-adenine; 3-Deazaadenine; Adenosine 5'-carboxamide; Decoyinine; Erythro-9-(2-hydroxy-3-nonyl)adenine; S-Adenosyl-L-homocysteine; Sinefungin
2206. Phosphate + 5'-Deoxy-5'-(methylthio)adenosine <-> Adenine + 5-Methylthio-D-ribose 1-phosphate
   S-methyl-5'-thioadenosine phosphorylase (EC 2.4.2.28): Homo sapiens MTAP (Q13126), LACC1 (Q8IV20); Mycobacterium smegmatis mtnP (A0QR54); Pyrococcus furiosus mtnP (Q8U4Q8); Rattus norvegicus
   inhibitors (-): Fructose 1-phosphate; Ribose 1-phosphate
2207. H2O + 1-Aminocyclopropane-1-carboxylate <-> NH3 + 2-Oxobutyrate
   1-aminocyclopropane-1-carboxylate deaminase (EC 3.5.99.7): Pseudomonas putida acdS (Q5PWZ8)
2208. H2O + N-Acetylpuromycin <-> Acetate + Puromycin
2209. H2O + beta-Alanyl-N(pai)-methyl-L-histidine <-> beta-Alanine + N(pai)-Methyl-L-histidine
2210. ATP + Coenzyme A + Sinapate <-> Diphosphate + AMP + Sinapoyl-CoA
   4-coumarate---CoA ligase (EC 6.2.1.12): Arabidopsis thaliana 4CL4 (Q9LU36)
   Acid--thiol ligases (EC 6.2.1): Arabidopsis thaliana 4CLL4 (P0C5B6)
2211. ATP + CO2 + 7,8-Diaminononanoate <-> ADP + Phosphate + Dethiobiotin
   dethiobiotin synthase (EC 6.3.3.3): Escherichia coli bioD1 (P13000); Mycobacterium tuberculosis bioD (P9WPQ5)
   cofactors: Mg2+
2212. H2O + O2 + L-Metanephrine <-> H2O2 + Methylamine + 3-Methoxy-4-hydroxyphenylglycolaldehyde
2213. NAD+ + Precorrin 2 <-> NADH + H+ + Sirohydrochlorin
2214. sn-Glycerol 3-phosphate + CDP-1,2-diacylglycerol <-> CMP + Phosphatidylglycerophosphate
   CDP-diacylglycerol---glycerol-3-phosphate 3-phosphatidyltransferase (EC 2.7.8.5): Escherichia coli pgsA (P0ABF8); Rattus norvegicus
   cofactors: Mg2+
2215. sn-Glycerol 3-phosphate + Acyl-CoA <-> Coenzyme A + 1-Acyl-sn-glycerol 3-phosphate
2216. H2O + sn-Glycerol 3-phosphate <-> Phosphate + Glycerol
   acid phosphatase (EC 3.1.3.2): Solanum lycopersicum P83379
   enzyme (EC ): Plasmodium falciparum
2217. H2O + Formamide <-> NH3 + Formate
2218. Formamide <-> H2O + Cyanide
2219. D-Arabinonate <-> H2O + 2-Dehydro-3-deoxy-D-arabinonate
   L-fuconate dehydratase (EC 4.2.1.68): Xanthomonas campestris XCC4069 (Q8P3K2)
2220. D-Arabinonate <-> H2O + 2-Dehydro-3-deoxy-D-xylonate
2221. dTDP-6-deoxy-D-allose + 5-O-beta-D-Mycaminosyltylonolide <-> dTDP + Demethyllactenocin
2222. Cytidine + dCTP <-> CMP + dCDP
2223. H2O + Cytidine <-> Cytosine + D-Ribose
2224. ATP + Cytidine <-> ADP + CMP
   uridine kinase (EC 2.7.1.48): Arabidopsis thaliana UKL3 (Q8VYB2), UKL1 (Q9FKS0), UKL2 (Q9LK34); Homo sapiens UCK1 (Q9HA47)
   deoxycytidine kinase (EC 2.7.1.74): Homo sapiens DCK (P27707)
   inhibitors (-): 5-Azacytidine
2225. Phosphate + Cytidine <-> Cytosine + D-Ribose 1-phosphate
2226. H2O + Cytidine <-> NH3 + Uridine
   cytidine deaminase (EC 3.5.4.5): Homo sapiens CDA (P32320)
2227. Phosphate + Cytidine <-> Cytosine + alpha-D-Ribose 1-phosphate
2228. dATP + Cytidine <-> CMP + dADP
2229. Cytidine + dUTP <-> CMP + dUDP
2230. GTP + Cytidine <-> GDP + CMP
2231. Cytidine + dGTP <-> CMP + dGDP
2232. H2O + Riboflavin-5-phosphate <-> Phosphate + Riboflavin
   acid phosphatase (EC 3.1.3.2): Arabidopsis thaliana FHY (Q84MD8)
   5-amino-6-(5-phospho-D-ribitylamino)uracil phosphatase (EC 3.1.3.104): Bacillus subtilis ycsE (P42962), yxeH (P54947), yitU (P70947), ywtE (P96741), ykrA (Q45494)
   pseudouridine 5'-phosphatase (EC 3.1.3.96): Homo sapiens PUDP (Q08623)
   activators (+): Mg2+
   cofactors: Mg2+
2233. ATP + Riboflavin-5-phosphate <-> Diphosphate + FAD
   FAD synthetase (EC 2.7.7.2): Homo sapiens FLAD1 (Q8NFF5); Methanocaldococcus jannaschii; Rattus norvegicus
   cofactors: Mg2+
2234. 2 6,7-Dimethyl-8-(1-D-ribityl)lumazine <-> Riboflavin + 4-(1-D-Ribitylamino)-5-amino-2,6-dihydroxypyrimidine
   riboflavin synthase (EC 2.5.1.9): Bacillus subtilis ribH (P11998); Escherichia coli ribC (P0AFU8)
   inhibitors (-): Pyrimido(5,4-g)pteridine
2235. H2O + O2 + Xanthine <-> Urate + H2O2
   xanthine oxidase (EC 1.17.3.2): Bos taurus XDH (P80457); Homo sapiens XDH (P47989); Lens culinaris
   activators (+): Phenazine ethosulfate
2236. H2O + Xanthine <-> 5-Ureido-4-imidazole carboxylate
2237. NAD+ + H2O + Xanthine <-> NADH + H+ + Urate
   xanthine dehydrogenase (EC 1.17.1.4): Bos taurus XDH (P80457); Glycine max; Rhodobacter capsulatus xdhA (O54050), xdhB (O54051), xdhC (Q9X7K2)
2238. Phosphate + Xanthosine <-> alpha-D-Ribose 1-phosphate + Xanthine
2239. Phosphate + Xanthosine <-> D-Ribose 1-phosphate + Xanthine
2240. H2O + Xanthosine <-> D-Ribose + Xanthine
2241. FAD + Adipyl-CoA <-> FADH2 + 5-Carboxy-2-pentenoyl-CoA
2242. Benzoyl-CoA + 10-Deacetyl-2-debenzoylbaccatin III <-> Coenzyme A + 10-Deacetylbaccatin III
2243. ATP + Coenzyme A + 4-Hydroxybenzoate <-> Diphosphate + AMP + 4-Hydroxybenzoyl-CoA
   4-hydroxybenzoate---CoA ligase (EC 6.2.1.27): Thauera aromatica
2244. H+ + NADPH + O2 + 4-Hydroxybenzoate <-> H2O + NADP+ + 3,4-Dihydroxybenzoate
2245. Acyl-CoA + Sphingosine <-> Coenzyme A + N-Acylsphingosine
2246. ATP + Sphingosine <-> ADP + Sphingosine 1-phosphate
   sphinganine kinase (EC 2.7.1.91): Homo sapiens SPHK1 (Q9NYA1); Mus musculus Sphk1 (Q8CI15), Sphk2 (Q9JIA7); Rattus norvegicus Sphk1 (Q91V26)
   activators (+): KCl
   inhibitors (-): D,L-threo-Dihydrosphingosine; KCl; N,N,N-Trimethylsphingosine; N,N-Dimethylsphingosine; NaCl
   cofactors: Mg2+
2247. L-Xylulose 1-phosphate <-> Glycerone phosphate + Glycolaldehyde
2248. H2O + L-Arabinono-1,4-lactone <-> L-Arabinonate
   L-arabinonolactonase (EC 3.1.1.15): Halobacterium volcanii xacC (D4GP31)
   cofactors: Mg2+
2249. L-Ribulose 5-phosphate <-> L-Xylulose 5-phosphate
2250. L-Ribulose 5-phosphate <-> D-Xylulose 5-phosphate
   L-ribulose-5-phosphate 4-epimerase (EC 5.1.3.4): Escherichia coli araD (P08203)
   cofactors: Co2+; Mg2+; Mn2+; Zn2+
2251. 2-Hydroxy-2H-benzo[h]chromene-2-carboxylate <-> cis-4-(1'-Hydroxynaphth-2'-yl)-2-oxobut-3-enoate
2252. H2O + Dolichyl beta-D-glucosyl phosphate <-> D-Glucose + Dolichyl phosphate
2253. 2 NAD+ + H2O + L-Histidinal <-> 2 NADH + H+ + L-Histidine
2254. Coenzyme A + 3-Hydroxypropanoate <-> H2O + 3-Hydroxypropanoyl-CoA
   3-hydroxyisobutyryl-CoA hydrolase (EC 3.1.2.4): Rattus norvegicus
2255. NAD+ + 3-Hydroxypropanoate <-> NADH + H+ + 3-Oxopropanoate
   3-hydroxypropionate dehydrogenase (EC 1.1.1.59): Sus scrofa
2256. H2O + Phosphatidylinositol-3,4,5-trisphosphate <-> Phosphate + 1-Phosphatidyl-D-myo-inositol 4,5-bisphosphate
   phosphatidylinositol-3,4,5-trisphosphate 3-phosphatase (EC 3.1.3.67): Rattus norvegicus Ptprq (O88488)
2257. ATP + 1-Phosphatidyl-1D-myo-inositol 4-phosphate <-> ADP + 1-Phosphatidyl-D-myo-inositol 4,5-bisphosphate
   1-phosphatidylinositol-4-phosphate 5-kinase (EC 2.7.1.68): Homo sapiens; Mus musculus Pip5k1c (O70161), Pip5k1b (P70181), Pip5k1a (P70182); Rattus norvegicus
   cofactors: Mg2+
2258. ATP + 1-Phosphatidyl-1D-myo-inositol 4-phosphate <-> ADP + 1-Phosphatidyl-1D-myo-inositol 3,4-bisphosphate
   phosphatidylinositol-4-phosphate 3-kinase (EC 2.7.1.154): Homo sapiens PIK3C2A (O00443)
   cofactors: Mg2+
2259. ATP + D-myo-Inositol 1,4,5-trisphosphate <-> ADP + 1D-myo-Inositol 1,4,5,6-tetrakisphosphate
   inositol-polyphosphate multikinase (EC 2.7.1.151): Arabidopsis thaliana; Homo sapiens IPMK (Q8NFU5)
2260. H2O + D-myo-Inositol 1,4,5-trisphosphate <-> Phosphate + 1D-myo-Inositol 1,4-bisphosphate
   phosphoinositide 5-phosphatase (EC 3.1.3.36): Schizosaccharomyces pombe syj1 (O43001)
   inositol-polyphosphate 5-phosphatase (EC 3.1.3.56): Arabidopsis thaliana IP5P12 (O80560), IP5P14 (Q9SKB7), IP5P13 (Q9SYK4); Bos taurus; Rattus norvegicus
   activators (+): Mg2+
   inhibitors (-): 2,3-Bisphosphoglycerate; Ca2+; Inositol 3,5,6-trisphosphate
   cofactors: Co2+; Mg2+; Mn2+; Ni2+
2261. ATP + D-myo-Inositol 1,4,5-trisphosphate <-> ADP + 1D-myo-Inositol 1,3,4,5-tetrakisphosphate
   inositol-trisphosphate 3-kinase (EC 2.7.1.127): Rattus norvegicus Itpkc (Q80ZG2)
   activators (+): Calmodulin
   cofactors: Ca2+
2262. Dihydroxyfumarate <-> 2-Hydroxy-3-oxosuccinate
2263. Dihydroxyfumarate <-> CO2 + 2-Hydroxy-3-oxopropanoate
2264. H2O + 2-Aminomuconate <-> NH3 + (Z)-5-Oxohex-2-enedioate
2265. L-Galactonate <-> H2O + 2-Dehydro-3-deoxy-L-galactonate
   L-fuconate dehydratase (EC 4.2.1.68): Xanthomonas campestris XCC4069 (Q8P3K2)
2266. 2-Hydroxymuconate <-> (Z)-5-Oxohex-2-enedioate
   2-hydroxymuconate tautomerase (EC 5.3.2.6): Bacillus subtilis ywhB (P70994); Leptothrix cholodnii Lcho_3339 (B1Y2E4); Pseudomonas putida xylH (Q01468)
2267. H2O + 5-Hydroxyisourate <-> 5-Hydroxy-2-oxo-4-ureido-2,5-dihydro-1H-imidazole-5-carboxylate
   hydroxyisourate hydrolase (EC 3.5.2.17): Glycine max HIUH (Q8S3J3)
2268. ATP + D-Ribose 1,5-bisphosphate <-> ADP + 5-Phospho-alpha-D-ribose 1-diphosphate
2269. D-Glucosamine + D-Glucosaminide <-> H2O + D-Glucosaminide
2270. H2O + Digalacturonate <-> 2 D-Galacturonate
2271. 4-(4-Deoxy-alpha-D-gluc-4-enuronosyl)-D-galacturonate <-> 2 5-Dehydro-4-deoxy-D-glucuronate
2272. H2O + O2 + Hypoxanthine <-> Xanthine + H2O2
2273. NAD+ + H2O + Hypoxanthine <-> NADH + H+ + Xanthine
   xanthine dehydrogenase (EC 1.17.1.4): Glycine max
2274. 2 H+ + trans-1,2-Dichloroethene <-> HCl + Vinyl chloride
2275. 2 H+ + cis-1,2-Dichloroethene <-> HCl + Vinyl chloride
2276. H2O + Phosphatidylethanolamine <-> Ethanolamine + 1,2-Diacyl-sn-glycerol 3-phosphate
2277. H2O + 1,2-Diacyl-sn-glycerol 3-phosphate <-> Phosphate + 1,2-Diacyl-sn-glycerol
2278. Coenzyme A + 1,2-Diacyl-sn-glycerol 3-phosphate <-> Acyl-CoA + 1-Acyl-sn-glycerol 3-phosphate
2279. H2O + Acylglycerol <-> Glycerol + Fatty acid
2280. Acyl-CoA + Acylglycerol <-> Coenzyme A + 1,2-Diacyl-sn-glycerol
2281. ATP + Acylglycerol <-> ADP + 1-Acyl-sn-glycerol 3-phosphate
2282. UDPgalactose + 1,2-Diacyl-3-beta-D-galactosyl-sn-glycerol <-> UDP + Digalactosyl-diacylglycerol
2283. UDP-D-galactose + 1,2-Diacyl-3-beta-D-galactosyl-sn-glycerol <-> UDP + Digalactosyl-diacylglycerol
2284. 2 1,2-Diacyl-3-beta-D-galactosyl-sn-glycerol <-> 1,2-Diacyl-sn-glycerol + Digalactosyl-diacylglycerol
2285. H2O + Ureidoglycine <-> NH3 + (-)-Ureidoglycolate
2286. (-)-Ureidoglycolate <-> Urea + Glyoxylate
   ureidoglycolate lyase (EC 4.3.2.3): Burkholderia cepacia Bcep18194_B0137 (Q39BA7); Cicer arietinum; Phaseolus vulgaris
   allantoicase (EC 3.5.3.4): Burkholderia cepacia alc (Q39F96)
   inhibitors (-): (S)-Benzoyl-alpha-hydroxyglycine; Acetopyruvate; Benzoylpyruvate; Maleamate; N-Ac-Phe-pyruvate
   cofactors: Asparagine; Mn2+
2287. NADP+ + (-)-Ureidoglycolate <-> H+ + NADPH + Oxalureate
2288. NAD+ + (-)-Ureidoglycolate <-> NADH + H+ + Oxalureate
2289. H2O + (-)-Ureidoglycolate <-> CO2 + 2 NH3 + Glyoxylate
   ureidoglycolate amidohydrolase (EC 3.5.1.116): Glycine max; Oryza sativa
2290. O2 + Homogentisate <-> H2O + CO2 + Gentisate aldehyde
2291. O2 + Homogentisate <-> 4-Maleylacetoacetate
   homogentisate 1,2-dioxygenase (EC 1.13.11.5): Mus musculus
2292. FAD + D-Gluconate <-> 2-Dehydro-D-gluconate + FADH2
2293. D-Gluconate <-> H2O + 2-Dehydro-3-deoxy-D-gluconate
   gluconate dehydratase (EC 4.2.1.39): Sulfolobus solfataricus
   xylonate dehydratase (EC 4.2.1.82): Halobacterium volcanii
2294. NADP+ + D-Gluconate <-> H+ + NADPH + 2-Dehydro-D-gluconate
   gluconate 2-dehydrogenase (EC 1.1.1.215): Escherichia coli
2295. ATP + D-Gluconate <-> ADP + 6-Phospho-D-gluconate
   gluconokinase (EC 2.7.1.12): Sus scrofa
   activators (+): Mg2+
   inhibitors (-): Cu2+
2296. Acyl-CoA + 1-(1-Alkenyl)-sn-glycero-3-phosphoethanolamine <-> Coenzyme A + O-1-Alk-1-enyl-2-acyl-sn-glycero-3-phosphoethanolamine
2297. Acyl-CoA + Sphinganine <-> Coenzyme A + Dihydroceramide
2298. Acyl-CoA + Retinol <-> Coenzyme A + Retinyl ester
2299. Acyl-CoA + 1-Organyl-2-lyso-sn-glycero-3-phosphocholine <-> Coenzyme A + 1-Radyl-2-acyl-sn-glycero-3-phosphocholine
2300. Acyl-CoA + 1-(1-Alkenyl)-sn-glycero-3-phosphate <-> Coenzyme A + 2-Acyl-1-(1-alkenyl)-sn-glycero-3-phosphate
2301. Gibberellin A12 aldehyde <-> Gibberellin A14 aldehyde
2302. ATP + (R)-5-Diphosphomevalonate <-> ADP + Phosphate + CO2 + Isopentenyl diphosphate
   diphosphomevalonate decarboxylase (EC 4.1.1.33): Arachis hypogaea; Hevea brasiliensis HbPMD (A9ZN03); Homo sapiens MVD (P53602); Rattus norvegicus Mvd (Q62967); Saccharomyces cerevisiae MVD1 (P32377)
   activators (+): Mg2+
   cofactors: Mg2+
2303. dTDP-4-oxo-6-deoxy-D-allose <-> dTDP-6-deoxy-D-allose
2304. NAD+ + H2O + 3-Aminopropanal <-> NADH + H+ + beta-Alanine
   aldehyde dehydrogenase (NAD+) (EC 1.2.1.3): Homo sapiens ALDH9A1 (P49189)
2305. H2O + O2 + Spermine <-> H2O2 + 3-Aminopropanal + Spermidine
   N1-acetylpolyamine oxidase (EC 1.5.3.13): Mus musculus Paox (Q8C0L6)
   With oxygen as acceptor (EC 1.5.3): Homo sapiens SMOX (Q9NWM0)
   spermine oxidase (EC 1.5.3.16): Ascaris suum; Homo sapiens PAOX (Q6QHF9); Zea mays
   cofactors: FAD
2306. NADP+ + Chlorophyllide a <-> H+ + NADPH + Protochlorophyllide
   protochlorophyllide reductase (EC 1.3.1.33): Thermosynechococcus elongatus
2307. Phosphate + Guanosine <-> Guanine + D-Ribose 1-phosphate
2308. H2O + Guanosine <-> Guanine + D-Ribose
   purine nucleosidase (EC 3.2.2.1): Trypanosoma vivax Q9GPQ4
2309. ATP + Guanosine <-> ADP + GMP
2310. Phosphate + Guanosine <-> Guanine + alpha-D-Ribose 1-phosphate
   purine-nucleoside phosphorylase (EC 2.4.2.1): Homo sapiens PNP (P00491); Oryctolagus cuniculus; Pyrococcus furiosus mtnP (Q8U4Q8)
   inhibitors (-): Hypoxanthine; p-Chloromercuribenzoate
2311. H2O + NADP+ + 2,5-Dioxopentanoate <-> H+ + NADPH + 2-Oxoglutarate
   2,5-dioxovalerate dehydrogenase (EC 1.2.1.26): Acinetobacter baylyi ACIAD0131 (Q6FFQ0); Azospirillum brasilense LhpG (Q08IB7), Q08IC0, araE (Q1JUP4); Pseudomonas putida PP_3602 (Q88GW5)
   aldehyde dehydrogenase (NAD+) (EC 1.2.1.3): Bacillus subtilis gucD (P42236)
2312. NAD+ + H2O + 2,5-Dioxopentanoate <-> NADH + H+ + 2-Oxoglutarate
   2,5-dioxovalerate dehydrogenase (EC 1.2.1.26): Acinetobacter baylyi ACIAD0131 (Q6FFQ0); Azospirillum brasilense LhpG (Q08IB7), Q08IC0, araE (Q1JUP4)
   aldehyde dehydrogenase (NAD+) (EC 1.2.1.3): Bacillus subtilis gucD (P42236)
2313. UDPgalactose + Glucosylceramide <-> UDP + beta-D-Galactosyl-1,4-beta-D-glucosylceramide
2314. 2 NAD+ + H2O + UDPgalactose <-> 2 NADH + 2 H+ + UDP-D-galacturonate
2315. UDPgalactose <-> UDP-D-galacto-1,4-furanose
2316. UDPgalactose + myo-Inositol <-> UDP + 1-alpha-D-Galactosyl-myo-inositol
2317. UDPglucuronate <-> CO2 + UDP-D-xylose
   UDP-glucuronate decarboxylase (EC 4.1.1.35): Arabidopsis thaliana UXS1 (Q8VZC0), UXS3 (Q9FIE8); Cryptococcus neoformans UXS1 (Q96V00); Oryza sativa Os01g0315800 (Q75PK7), UXS-3 (Q8W3J0); Triticum aestivum
   carboxy-lyases (EC 4.1.1): Lemna minor
   inhibitors (-): NADP+; TDP; UDP; UTP; dTTP
   cofactors: NAD+
2318. UDPglucuronate <-> CO2 + UDPxylose
2319. UDPglucuronate <-> UDP-L-iduronate
2320. NAD+ + UDPglucuronate <-> NADH + H+ + CO2 + UDP-beta-L-threo-pentapyranos-4-ulose
   UDP-glucuronic acid dehydrogenase (UDP-4-keto-hexauronic acid decarboxylating) (EC 1.1.1.305): Escherichia coli arnA (P77398)
2321. UDPglucuronate <-> CO2 + UDPapiose
   carboxy-lyases (EC 4.1.1): Lemna minor
2322. UDPglucuronate <-> UDP-D-galacturonate
   UDP-glucuronate 4-epimerase (EC 5.1.3.6): Anabaena flos-aquae; Arabidopsis thaliana GAE4 (O22141), GAE1 (Q9M0B6)
   inhibitors (-): AMP; NAD+; NADP+; UDPglucose; UDPxylose; UMP
2323. UDP-D-galactose <-> UDP-D-galacto-1,4-furanose
2324. UDP-D-galactose + myo-Inositol <-> UDP + 1-alpha-D-Galactosyl-myo-inositol
2325. UDP-D-galactose + Glucosylceramide <-> UDP + beta-D-Galactosyl-1,4-beta-D-glucosylceramide
   glucosylceramide beta-1,4-galactosyltransferase (EC 2.4.1.274): Homo sapiens B4GALT6 (Q9UBX8)
   cofactors: Mg2+; Mn2+
2326. 2 NAD+ + H2O + UDP-D-galactose <-> 2 NADH + 2 H+ + UDP-D-galacturonate
2327. NAD+ + myo-Inositol <-> NADH + H+ + 2,4,6/3,5-Pentahydroxycyclohexanone
   inositol 2-dehydrogenase (EC 1.1.1.18): Bacillus subtilis iolG (P26935)
2328. O2 + myo-Inositol <-> H2O + D-Glucuronate
   inositol oxygenase (EC 1.13.99.1): Homo sapiens MIOX (Q9UGB7); Mus musculus Miox (Q9QXN5); Rattus norvegicus Miox (Q9QXN4); Sus scrofa MIOX (Q8WN98)
2329. CDP-1,2-diacylglycerol + myo-Inositol <-> CMP + 1-Phosphatidyl-D-myo-inositol
   CDP-diacylglycerol---inositol 3-phosphatidyltransferase (EC 2.7.8.11): Arabidopsis thaliana PIS1 (Q8LBA6); Canis familiaris; Rattus norvegicus Cdipt (P70500); Saccharomyces cerevisiae PIS1 (P06197)
   inhibitors (-): Ca2+
   cofactors: Mg2+; Mn2+
2330. ATP + myo-Inositol <-> ADP + 1D-myo-Inositol 3-phosphate
2331. NAD+ + Glycol <-> NADH + H+ + Glycolaldehyde
   alcohol dehydrogenase (EC 1.1.1.1): Homo sapiens ADH1B (P00325), ADH1C (P00326), ADH1A (P07327), ADH4 (P08319)
   L-iditol 2-dehydrogenase (EC 1.1.1.14): Ovis aries SORD (P07846)
   glycerol dehydrogenase (EC 1.1.1.6): Escherichia coli
2332. H+ + NADPH + O2 + Retinoate <-> H2O + NADP+ + 4-Hydroxyretinoic acid
   unspecific monooxygenase (EC 1.14.14.1): Homo sapiens CYP1A1 (P04798), CYP3A4 (P08684), CYP2C8 (P10632), CYP2C9 (P11712), CYP3A5 (P20815), CYP3A7 (P24462), CYP2C18 (P33260), CYP4A11 (Q02928); Mus musculus Cyp2c39 (P56656)
   With NADH or NADPH as one donor, and incorporation of one atom of oxygen (EC 1.14.13): Homo sapiens CYP26A1 (O43174)
2333. NAD+ + Retinol <-> NADH + H+ + all-trans-Retinal
   alcohol dehydrogenase (EC 1.1.1.1): Homo sapiens ADH1B (P00325), ADH4 (P08319); Mesocricetus auratus; Mus musculus Adh1 (P00329), Adh4 (Q9QYY9)
   retinol dehydrogenase (EC 1.1.1.105): Homo sapiens RDH16 (O75452), RDH11 (Q8TC12)
   inhibitors (-): Tween 80
2334. H2O + Guanine <-> NH3 + Xanthine
   guanine deaminase (EC 3.5.4.3): Homo sapiens GDA (Q9Y2T3); Mus musculus; Saccharomyces cerevisiae
2335. H2O + 2-Hydroxy-2,4-pentadienoate <-> 4-Hydroxy-2-oxopentanoate
   2-oxopent-4-enoate hydratase (EC 4.2.1.80): Burkholderia xenovorans LB400 mhpD (Q13VU0); Escherichia coli mhpD (P77608)
   inhibitors (-): Oxalate; Pyruvate
   cofactors: Mg2+; Mn2+
2336. Tetracenomycin D3 <-> Tetracenomycin B3
2337. H2O + 6-Carboxyhex-2-enoyl-CoA <-> 3-Hydroxypimeloyl-CoA
2338. ATP + D-Glycerate <-> ADP + 3-Phospho-D-glycerate
   glycerate kinase (EC 2.7.1.31): Homo sapiens; Pisum sativum; Rattus norvegicus Glyctk (Q0VGK3); Secale cereale; Spinacia oleracea
   inhibitors (-): 2-Phospho-D-glycerate; Glycolate
   cofactors: Mg2+
2339. NAD+ + CO2 + D-Glycerate <-> NADH + H+ + 2-Hydroxy-3-oxosuccinate
2340. NADP+ + D-Glycerate <-> H+ + NADPH + 3-Hydroxypyruvate
   hydroxypyruvate reductase (EC 1.1.1.81): Bos taurus; Escherichia coli ghrB (P37666), ghrA (P75913); Rattus norvegicus Grhpr (B0BN46); Spinacia oleracea; Zea mays
   ketol-acid reductoisomerase (EC 1.1.1.86): Escherichia coli ilvC (P05793)
   glyoxylate reductase (NADP+) (EC 1.1.1.79): Saccharomyces cerevisiae
   cofactors: Mg2+
2341. NADP+ + D-Glycerate <-> H+ + NADPH + 2-Hydroxy-3-oxopropanoate
2342. NADP+ + CO2 + D-Glycerate <-> H+ + NADPH + 2-Hydroxy-3-oxosuccinate
2343. NAD+ + D-Glycerate <-> NADH + H+ + 2-Hydroxy-3-oxopropanoate
   2-hydroxy-3-oxopropionate reductase (EC 1.1.1.60): Escherichia coli garR (P0ABQ2), glxR (P77161); Haemophilus influenzae ltnD (P44979)